RHEA:69935: guanosine(out) + Na(+)(out) = guanosine(in) + Na(+)(in)

Participants:
- guanosine (outside): CHEBI:16750; formula C10H13N5O5, charge 0; SMILES Nc1nc2c(ncn2[C@@H]2O[C@H](CO)[C@@H](O)[C@H]2O)c(=O)[nH]1
- Na(+) [sodium(1+)] (outside): CHEBI:29101; formula Na, charge 1; SMILES [Na+]
- guanosine (inside): CHEBI:16750; formula C10H13N5O5, charge 0; SMILES Nc1nc2c(ncn2[C@@H]2O[C@H](CO)[C@@H](O)[C@H]2O)c(=O)[nH]1
- Na(+) [sodium(1+)] (inside): CHEBI:29101; formula Na, charge 1; SMILES [Na+]
Reaction SMILES (left to right): NC1=NC2=C(N=CN2[C@@H]2O[C@H](CO)[C@@H](O)[C@H]2O)C(=O)N1.[Na+]>>NC1=NC2=C(N=CN2[C@@H]2O[C@H](CO)[C@@H](O)[C@H]2O)C(=O)N1.[Na+]
Status: approved, transport across a membrane, chemically balanced.
Cross-references: Reactome R-HSA-109538.3; Reactome R-HSA-109539.3

Enzymes curated in Swiss-Prot (3 proteins, 3 organisms):
- Homo sapiens (Human): SLC28A2, Sodium/nucleoside cotransporter 2 (O43868; experimental; PMID:10087507)
- Rattus norvegicus (Rat): Slc28a2, Sodium/nucleoside cotransporter 2 (Q62773; experimental; PMID:7775409)
- Mus musculus (Mouse): Slc28a2, Sodium/nucleoside cotransporter 2 (O88627; by similarity)

Literature: PMID:10087507
